 Lrp (Lrp transcriptional dual regulator)  (Leucine-responsive regulatory protein, lrp, UniProt P0ACJ0)

Organism: Escherichia coli K-12
Cofactors: L-Leucine

Function
Mediates a global response to leucine. Exogenous leucine affects the expression of a number of different operons; lrp mediates this effect for at least some of these operons. For example it is regulator of the branched-chain amino acid transport genes.

Reactions it takes part in
L-Leucine + LRP =>  Lrp (Lrp transcriptional dual regulator) 

Regulation
 Lrp (Lrp transcriptional dual regulator)  activates (+) upstream Lrp binding site
 Lrp (Lrp transcriptional dual regulator)  inhibits (-) upstream Lrp binding site
 Lrp (Lrp transcriptional dual regulator)  inhibits (-) downstream Lrp binding site
 Lrp (Lrp transcriptional dual regulator)  activates (+) Promoter